PLK3
Organism: Homo sapiens
Identifier: Q9H4B4
Protein name: Serine/threonine-protein kinase PLK3

Regulation collected from pathway and interaction resources:
1. CCNB1 (G2/mitotic-specific cyclin-B1) acts on PLK3 [ACSN; PMID 12124778, 15279786, 15917306, 17303408, 17660363, 18590585, 19652693, 7575488]
2. CHEK2 (Serine/threonine-protein kinase Chk2) activates PLK3 [HINT, HPRD, PhosphoPoint, SPIKE, Wang; PMID 12242661, 12548019, 16481012, 10973490, 11901158, 12493754, 16189514]
3. TP53 (Cellular tumor antigen p53) activates PLK3 [HINT, HPRD, SPIKE, Wang; PMID 11551930, 12242661, 10673501, 11709713, 12548019, 18431400, 16713569]
4. MAPK1 (Mitogen-activated protein kinase 1) acts on PLK3 [HPRD, PhosphoPoint; PMID 15021912]
5. Signalling regulators without a cited paper, each activates PLK3: ATM, TREX1 [Wang]; ATR [Cui2007, Wang]
6. Signalling regulators without a cited paper, each acts on PLK3: PLK3 [iPTMnet]
7. TP53 (Cellular tumor antigen p53) induces transcription of PLK3 [DoRothEA-A, DoRothEA-reviews, JASPAR, PAZAR, ReMap, RegNetwork, TRED, TRRUST, DoRothEA confidence A; PMID 16581545, 21394211]
8. FOXP3 (Forkhead box protein P3) regulates transcription of PLK3 [HTRIdb; PMID 20554955]

Intercellular roles and location: intracellular, receptor